iECDH1ME8569_1439: Tryptophan metabolism
Organism: Escherichia coli DH1
1 reaction and 1 gene.
The model file names no subsystems; reactions are grouped by the subsystem or pathway that their identifiers have in BiGG, VMH, KEGG or MetaCyc, so a group may be only a fragment of its pathway.

1. Tryptophan transaminase (TRPTA), EC 2.6.1.27
   2-Oxoglutarate + L-Tryptophan <-> L-Glutamate + Indolepyruvate C11H8NO3  (cytosol)
   Genes: EcDH1_3939